MNXR198950: Dimethyl sulfoxide reductase (Menaquinol 8)

Reaction: menaquinol-8 (MNXM1368770) + dimethyl sulfoxide (MNXM745) = menaquinone-8 (MNXM1370054) + dimethyl sulfide (MNXM444) + H2O (WATER)
Mass and charge balanced.
Compounds:
- menaquinol-8 (MNXM1368770; chebi:61684), C51H74O2, charge 0, SMILES CC(C)=CCC/C(C)=C/CC/C(C)=C/CC/C(C)=C/CC/C(C)=C/CC/C(C)=C/CC/C(C)=C/CC/C(C)=C/CC1=C(C)C(O)=C2C=CC=CC2=C1O
- dimethyl sulfoxide (MNXM745; chebi:28262), C2H6OS, charge 0, SMILES CS(C)=O
- menaquinone-8 (MNXM1370054; chebi:44027), C51H72O2, charge 0, SMILES CC(C)=CCC/C(C)=C/CC/C(C)=C/CC/C(C)=C/CC/C(C)=C/CC/C(C)=C/CC/C(C)=C/CC/C(C)=C/CC1=C(C)C(=O)C2=C(C=CC=C2)C1=O
- dimethyl sulfide (MNXM444; chebi:17437), C2H6S, charge 0, SMILES CSC
- H2O (WATER; mnx:WATER), H2O, charge 0, SMILES [H]O[H]

The same reaction in each source database:
- Rhea 29203: dimethyl sulfoxide + menaquinol-8 = dimethyl sulfide + menaquinone-8 + H2O
- ModelSEED rxn08354 (Dimethyl sulfoxide reductase (Menaquinol 8); DMSOR1): DMSO + Menaquinol 8 = H2O + Methyl sulfide + Menaquinone 8
- VMH DMSOR1: Menaquinol 8 + Dimethyl sulfoxide => Water + Menaquinone 8 + Dimethyl sulfide
